# C1x-C2x:*-*:C1x+C1x-C1x+C2x; C1x-C2x:*-*:C1x+C5x-C2x+C5x
KEGG reaction class RC00666 (atom-type changes at the reaction centre, the different atoms and the matched atoms)

## Substrate-product pairs
- Cyclohexanone / Cyclohex-2-enone

## Reactions
- Cyclohexanone + Acceptor <=> Cyclohex-2-enone + Reduced acceptor (R02234)
